NLGN4X (Homo sapiens): relations recorded in PhosphoSitePlus

NLGN4X has its phosphorylation controlled by PRKCA [PMID 25675530].